MNXR97769: Poly-(3-hydroxyalkanoate) depolymerase

Reaction: Medium-chain length Polyhydroxyalkanoate growing. + (R)-Hydroxydodecanoyl-5-en-CoA = CoA + C12:1-Medium-chain length Polyhydroxyalkanoate.
Not balanced or not checked.

The same reaction in each source database:
- BiGG DPHAPC121: (R)-Hydroxydodecanoyl-5-en-CoA + Medium-chain length Polyhydroxyalkanoate growing. = Coenzyme A + C12:1-Medium-chain length Polyhydroxyalkanoate.
- BiGG PHAPC121: Coenzyme A + C12:1-Medium-chain length Polyhydroxyalkanoate. = (R)-Hydroxydodecanoyl-5-en-CoA + Medium-chain length Polyhydroxyalkanoate growing.
- ModelSEED rxn12761 (Poly-(3-hydroxyalkanoate) depolymerase; DPHAPC121; Poly-(3-hydroxyalkanoate) polymerase): CoA + C12:1-Medium-chain length Polyhydroxyalkanoate. = Medium-chain length Polyhydroxyalkanoate growing. + (R)-Hydroxydodecanoyl-5-en-CoA
